# CLDN1-TACSTD2 complex

Organism: Homo sapiens
Source: CORUM
Cell line: Corneal tissue; human corneal epithelial (HCE-T) cells
Purification: coimmunoprecipitation; proximity ligation assay
Reference: PMID 20651236

TACSTD2 protein is required for high level expression of the CLDN1 and 7 proteins and protects CLDN1 and 7 proteins from the degradation by the ubiquitin-proteasome system.

Subunits (2):
- TACSTD2 (tumor associated calcium signal transducer 2): Tumor-associated calcium signal transducer 2
- CLDN1 (claudin 1): Claudin-1

Synonyms: CLDN1-TORP2 complex
Functions: plasma membrane; regulation of cell-cell adhesion
Disease: Gelatinous drop-like dystrophy (GDLD) is a rare autosomal recessive form of corneal dystrophy. Epithelial barrier function is significantly decreased in GDLD. The tumor-associated calcium signal transducer 2 (TACSTD2) gene is a causative gene for GDLD (PMID: 33816696).
